CDP-diacylglycerol biosynthesis in Spinacia oleracea (Spinach)

Class: Phospholipid metabolism

Sub-pathway: CDP-diacylglycerol from sn-glycerol 3-phosphate
Step 1 of 3: Glycerol-3-phosphate acyltransferase, chloroplastic, gene GAT, UniProt Q43869, EC 2.3.1.15
  sn-glycerol 3-phosphate + an acyl-CoA = a 1-acyl-sn-glycero-3-phosphate + CoA [RHEA:15325]
  Location: Plastid, chloroplast stroma
